TG: pathway-derived functional interactions
Reactome functional interaction network. Organism: Homo sapiens.

TG is acted on by [expression control] ATF1, CREB1, PAX8.